Pathway: glycerol degradation via glycerol kinase pathway
Organism: Shewanella sp. (strain W3-18-1)

Class: Polyol metabolism

Sub-pathway: sn-glycerol 3-phosphate from glycerol
Step 1 of 1: Glycerol kinase, gene glpK (Sputw3181_0379), UniProt A1REY5, EC 2.7.1.30
  glycerol + ATP = sn-glycerol 3-phosphate + ADP + H(+) [RHEA:21644]
  Regulation: Inhibited by fructose 1,6-bisphosphate (FBP).
  Evidence for the pathway: by sequence model
